Pathway figure: Autophagy in the Pathogenesis of Ischemic Stroke
Paper: The Role of Autophagy in the Pathogenesis of Ischemic Stroke. Qianyu Shi, et al. Curr Neuropharmacol. 2021 Apr 29;19(5):629-640. PMC8573746, F2
Candidate Homo sapiens genes, from OCR of the figure and alias matching: ATP8A2, APRT, MFAP1, PRKAA1, PRKAA2, PRKAB1, PRKAB2, PRKAG1, PRKAG2, PRKAG3, ATG13

Caption: Regulation of autophagy pathway in ischemic stroke. Brain ischemia leads to diminished oxygen and glucose supply to the brain, causing multiple metabolic changes. Exposed in nutrient-depleted condition, the ratio of AMP/ATP in brain cells becomes higher, which is a major stimulus for AMPK activation. Activated AMPK initiates autophagy through a direct and indirect pathway. In a direct pathway, AMPK activates the ULK1 complex by phosphorylating ULK1 at several serine residues, while in indirect pathway, AMPK activates it by inhibiting mTORC1. In IS, accumulated misfolded proteins disrupt the balance between the ubiquitin-proteasome and autophagy-lysosome pathway. Increased BAG3 and HDAC6 initiate the conversion of ubiquitin-proteasome pathway to autophagy-lysosome pathway. A study shows that knockdown DRAM1 inactivates the autophagy pathway through blocking the fusion of autophagosome and lysosome, indicating the role of DRAM1 in the autophagy pathway. Abbreviation: mTOR, mammalian target of rapamycin; AMPK, 5’-Adenosine monophosphate-activated protein kinase; ULK1 Unc-51-like kinase 1; ATG, autophagy related proteins; FIP, focal adhesion kinase family interacting protein; DRAM1, DNA damage-regulated autophagy modulator protein 1. (A higher resolution / colour version of this figure is available in the electronic copy of the article).
